IGSF21 (Homo sapiens): relations recorded in Comparative Toxicogenomics Database
Gene-to-gene relations here were derived automatically, often by joining two papers through a shared chemical. They need not mean that one gene acts on the other.

IGSF21 has its expression controlled by NOG [PMID 27188386].
IGSF21 is affected by Arsenic [PMID 25304211]; CGP 52608 [PMID 28238834]; N-methyl-4-phenylpyridinium [PMID 24810058]; aflatoxin B1 [PMID 30157460]; all-trans-retinoic acid [PMID 23724009]; benzo[a]pyrene [PMID 27901495]; benzo[e]pyrene [PMID 30157460]; bis(2-ethylhexyl) phthalate [PMID 31163220]; bisphenol A [PMID 31601247]; dorsomorphin [PMID 27188386]; fulvestrant [PMID 31601247]; mercury dibromide [PMID 26272509, 27188386]; methapyrilene [PMID 30157460]; methylmercury chloride [PMID 28001369]; panobinostat [PMID 27188386]; phenylmercury acetate [PMID 26272509, 27188386]; rotenone [PMID 29955902]; trichostatin A [PMID 24935251]; valproic acid [PMID 24383497, 25979313, 26272509, 27188386].
IGSF21 is in a complex with RORA.